Organism: Homo sapiens

Components:
- ROGDI (Protein rogdi homolog, UniProt Q9GZN7)
- DMXL1 (DmX-like protein 1, UniProt Q9Y485)
- WDR7 (WD repeat-containing protein 7, UniProt Q9Y4E6)

Disease: Kohlschutter-Tonz syndrome: An autosomal recessive disorder characterized by severe global developmental delay, early-onset intractable seizures, spasticity, and amelogenesis imperfecta affecting both primary and secondary teeth and causing yellow or brown discoloration of the teeth. Although the phenotype is consistent, there is variability. Intellectual disability is related to the severity of seizures, and the disorder can thus be considered an epileptic encephalopathy. Some infants show normal development until seizure onset, whereas others are delayed from birth. The most severely affected individuals have profound intellectual disability, never acquire speech, and become bedridden early in life. [MIM:226750]
hu.MAP: huMAP3_03469.1
Evidence: biological system reconstruction evidence based on inference from background scientific knowledge used in manual assertion (ECO:0005547)
References: PMID 34249946, PMID 35271311

Complex: RAVE complex, DMXL1 variant
Complex Portal accession: CPX-10301
Also called: Rabconnectin-3 complex

Regulates the acidification of organelles such as lysosomes and endosomes by catalyzing the assembly of the proton-pumping V-ATPase complex (CPX-2470/CPX-6904/CPX-6905/CPX-6912).

Gene Ontology: RAVE complex (GO:0043291); vacuolar acidification (GO:0007035)